Automatic matches of the figure's words to Homo sapiens gene names (unchecked): EGR1, ARC, BDNF, MTOR
Automatic matches of the figure's words to Mus musculus gene names (unchecked): ap, Egr1, ac, Arc, Bdnf, Mtor

Caption: All dotted lines denote hypothetical pathways. Molecules and processes in green are known to be involved in the acquisition of fear conditioning. Molecules and process in black are known to be involved specifically in the consolidation or maintenance of fear conditioning. Purple labels denote molecules or elements whose role is not established for fear conditioning, but are part of an established intracellular signaling pathway. Abbreviations: AC, adenyl cyclase; AKAP, A-kinase anchoring protein; Arc, activity-regulated cytoskeletal-associated protein; β-AR, Beta Adrenergic Receptor; BDNF, Brain Derived Neurotrophic Factor; Ca2+, Calcium; CaMKII, Ca2+/Calmodulin (Cam) Dependent Protein Kinase II; CREB, cAMP Response Element (CRE) binding protein; EGR-1, early growth response gene 1; GluA1, Glutamate AMPA Receptor Subunit 1; GluA2/3, Glutamate AMPA Receptor Subunit 2 and 3 heteromer; IP3, inositol 1,4,5-triphosphate; MAPK, Mitogen Activated Protein Kinase; mGluR, Metabotropic Glutamate Receptor; mTOR, Mammalian Target of Rapamycin; NF-kB, nuclear factor kappa-light-chain-enhancer of activated B cells NMDA-R, N-methyl-d-aspartate Glutamate Receptor; NO, Nitric Oxide; NOS, Nitric Oxide Synthase; NSF, N-ethylmaleimide-sensitive factor; PI3-K, phosphatidylinositol-3 kinase; PKA, Protein Kinase A; PKC, Protein Kinase C; PKG, cGMP-dependent protein kinase; PKMζ, protein kinase M ζ; RNA, Ribonucleic Acid; TrkB, tyrosine kinase B; VGCC, Voltage Gated Calcium Channel
Paper: MOLECULAR MECHANISMS OF FEAR LEARNING AND MEMORY. Joshua P. Johansen, et al. Cell. ;147(3):509-524. PMC3215943, F3
Pathway figure: MOLECULAR MECHANISMS OF FEAR LEARNING AND MEMORY
